Partitiviridae putative coat protein
KEGG ortholog K27040
Symbol: s2gp1
